uncharacterized protein
KEGG ortholog K09737
